ORAI1: pathway-derived functional interactions
Reactome functional interaction network. Organism: Homo sapiens.

ORAI1 is acted on by [activation, same complex, shared input] STIM1.